# Oligopeptide
KEGG compound C00098

## Properties
  Formula: C2H4NO2R(C2H2NOR)n

## Pathways
  ABC transporters (map02010)

## Cross-references
  PubChem: 3398
